ModelSEED biochemistry: EC 2.3.2 (part 1 of 2)

122 reactions.

H2O + LTD4 <=> Glycine + LTE4
  R05055, rxn03427; EC 2.3.2.-, 3.4.13.19; dG'0 -2.3 +/- 0.6 kcal/mol (eQuilibrator); KEGG R05055; MetaCyc RXN66-337; Rhea 48616, 48617, 48618, 48619; also called LTD4 dipeptidase
L-Glutamate + LTE4 <=> H2O + LTF4
  R05207, rxn03523; EC 2.3.2.-; dG'0 3.1 +/- 0.7 kcal/mol (eQuilibrator); KEGG R05207
Baccatin III + beta-Phenylalanoyl-CoA <=> CoA + 3'-N-Debenzoyl-2'-deoxytaxol
  amino phenylpropanoyl-CoA:Baccatin III amino phenylpropanoyl-13-O-transferase, rxn12021; EC 2.3.2.-; dG'0 -1.2 +/- 0.6 kcal/mol (eQuilibrator); KEGG R08172; Rhea 42488, 42489, 42490, 42491; also called amino phenylpropanoyl-CoA:Baccatin III amino; phenylpropanoyl-13-O-transferase
L-Alanyl-tRNA + Undecaprenyl-diphospho-N-acetylmuramoyl-(N-acetylglucosamine)-L-alanyl-gamma-D-glutamyl-L-lysyl-(L-alanyl)-D-alanyl-D-alanine <=> H+ + tRNA(Ala) + Undecaprenyl-diphospho-N-acetylmuramoyl-(N-acetylglucosamine)-L-alanyl-gamma-D-glutamyl-L-lysyl-(L-alanyl-L-alanyl)-D-alanyl-D-alanine
  L-alanyl-tRNA:undecaprenyl-diphospho-N-acetylmuramoyl-(N-acetylglucosamine)-L-alanyl-gamma-D-glutamyl-L-lysyl-(L-alanyl)-D-alanyl-D-alanine alanyltransferase, rxn14219; EC 2.3.2.-; KEGG R08780; not balanced as written (MI:C:-5/H:-11/N:5/O:-13/P:-2/R:-2|CI:2)
Vistamycin + gamma-L-Glutamyl-4-amino-2-hydroxybutyryl-ACP <=> 4 H+ + ACP + gamma-L-Glutamyl-butirosin B
  gamma-L-glutamyl-4-amino-2-hydroxybutyryl-[acp]:ribostamycin gamma-L-glutamyl-4-amino-2-hydroxybutyryltransferase, rxn15863; EC 2.3.2.-, 2.3.2.19; KEGG R08909; also called 4-(gamma-L-glutamylamino)-(S)-2-hydroxybutanoyl-[acp]:ribostamycin 4-(gamma-L-glutamylamino)-(S)-2-hydroxybutanoate transferase; not balanced as written (MI:C:11/H:24/N:2/O:7/P:1|CI:1)
gamma-L-Glutamyl-butirosin B => 5-Oxoproline + Butirosin B
  gamma-L-glutamyl-butirosin-B gamma-glutamyltransferase (cyclizing), rxn15864; EC 2.3.2.-, 4.3.2.-, 4.3.2.6; dG'0 -5.5 +/- 0.6 kcal/mol (eQuilibrator); KEGG R08910; MetaCyc RXN-13218; Rhea 33995, 33996, 33997, 33998; also called 4-glutamyl-(S)-2-hydroxy-4-aminobutanoyl-ribostamycin lyase; gamma-L-glutamyl-butirosin B gamma-glutamyl cyclotransferase; gamma-L-glutamyl-butirosin-B gamma-glutamyl cyclotransferase (5-oxoproline producing)
N-acetylmuramoyl-L-alanyl-D-isoglutaminyl-N6-(L-alanyl)-L-lysyl-D-alanyl-D-alanine-diphosphoundecaprenyl-N-acetylglucosamine + Charged-ALA-tRNAs <=> ALA-tRNAs + UDP-N-acetylmuramoyl-L-alanyl-D-isglutaminyl-N6-(L-alanyl-L-alanyl)-L-lysyl-D-alanyl-D-alanine
  RXN-11307.c, rxn21623; EC 2.3.2.-; MetaCyc RXN-11307
H+ + UDP-N-acetylmuramoyl-L-alanyl-D-glutamyl-N6-(L-alanyl)-L-lysyl-D- alanyl-D-alanine + Charged-SER-tRNAs <=> UDP-N-acetylmuramoyl-L-alanyl-D-glutamyl-N6-(L-alanyl-L-seryl)-L-lysyl-D-alanyl-D-alanine + SER-tRNAs
  RXN-11311.c, rxn21626; EC 2.3.2.-; MetaCyc RXN-11311
1-amino-2-phosphorylethylphosphonate + Charged-LEU-tRNAs <=> Phosphate + H+ + [1-(2-amino-4-methylpentanamido)ethenyl]phosphonate + LEU-tRNAs
  1-amino-2-phosphorylethylphosphonate leucinyltransferase, rxn22313; EC 2.3.2.-; MetaCyc RXN-12011
H+ + [1-(2-amino-4-methylpentanamido)ethenyl]phosphonate + Charged-GLY-tRNAs <=> desmethyl dehydrophos + GLY-tRNAs
  [1-(2-amino-4-methylpentanamido)ethenyl]phosphonate glycyltransferase, rxn22314; EC 2.3.2.-; MetaCyc RXN-12012
GSH + gamma-L-Glutamyl-L-cysteinyl-beta-alanine <=> Glycine + gamma-Glu-Cys-gamma-Glu-Cys-beta-Ala
  RXN-12529.c, rxn22971; EC 2.3.2.-; MetaCyc RXN-12529; not balanced as written (CI:2)
Vistamycin + 2-H-4-G-glutamylamino-butanoyl-BtrI <=> H+ + gamma-L-Glutamyl-butirosin B + BtrI-Acyl-Carrier-Proteins
  ribostamycin:(S)-2-hydroxy-4-glutamyl-4-aminobutanoyl-[BtrI acyl-carrier protein] (S)-2-hydroxy-4-glutamyl-4-aminobutanoate transferase, rxn23477; EC 2.3.2.-, 2.3.2.19; MetaCyc RXN-13217
BCCP-monomers + S-ubiquitinyl-UCP-E2-L-cysteine <=> H+ + L-Cysteine-Desulfurases + PROTEIN-N-UBIQUITYL-LYSINE
  unnamed reaction, rxn43019; EC 2.3.2.n; MetaCyc UBIQUITIN--CALMODULIN-LIGASE-RXN
S-NEDD8-yl-NEDD8-E1-L-cysteine <=> S-NEDD8-yl-NEDD8-E2-L-cysteine
  unnamed reaction, rxn48299; EC 2.3.2.t; MetaCyc RXN-18741
L-Glutamine + D-Glutamyl-peptide <=> NH3 + H+ + 5-Glutamyl-D-glutamyl-peptide
  L-Glutamine:D-glutamyl-peptide 5-glutamyltransferase, rxn06554; EC 2.3.2.1
D-Glutamine + D-Glutamyl-peptide <=> NH3 + H+ + 5-Glutamyl-D-glutamyl-peptide
  D-Glutamine:D-glutamyl-peptide 5-glutamyltransferase, rxn06555; EC 2.3.2.1
L-Glutamine + D-Glutamyl-peptide <=> NH3 + 5-L-Glutamyl-D-glutamyl-peptide
  L-Glutamine:D-glutamyl-peptide 5-glutamyltransferase, rxn11585; EC 2.3.2.1; KEGG R04011
D-Glutamine + D-Glutamyl-peptide <=> NH3 + 5-D-Glutamyl-D-glutamyl-peptide
  D-Glutamine:D-glutamyl-peptide 5-glutamyltransferase, rxn11586; EC 2.3.2.1; KEGG R04012
D-Glutamine + D-GLUTAMYL-PEPTIDE <=> NH3 + 5-GLUTAMYL-D-GLUTAMYL-PEPTIDE
  glutamine:D-glutamyl-peptide 5-glutamyltransferase, rxn17488; EC 2.3.2.1; MetaCyc 2.3.2.1-RXN; also called D-gamma-glutamyl transpeptidase; D-glutamyl transpeptidase; D-glutamyltransferase; not balanced as written (CPDFORMERROR)
D-Glutamate + D-Glutamine <=> NH3 + gamma-glutamyl-D-glutamate
  D-glutamate transferase, rxn19370; EC 2.3.2.1; MetaCyc D-GLUTAMYLTRANSFERASE-RXN; Rhea 35623, 35624, 35625, 35626
H2O + GSH <=> L-Glutamate + Cys-Gly
  glutathione gamma-glutamylaminopeptidase, rxn00350; EC 2.3.2.2, 3.4.19.13; dG'0 -3.2 +/- 0.7 kcal/mol (eQuilibrator); KEGG R00494; MetaCyc RXN-12618; BiGG GGTAe2, GTHRDHpp; Rhea 28807, 28808, 28809, 28810; also called glutathione hydralase; glutathione hydrolase
H2O + Leukotriene C4 <=> L-Glutamate + LTD4
  leukotriene-C4 hydrolase, rxn02727; EC 2.3.2.2, 3.4.19.14; dG'0 -3.4 +/- 0.7 kcal/mol (eQuilibrator); KEGG R09875; MetaCyc RXN-12825; Rhea 31563, 31564, 31565, 31566; also called (5-Glutamyl)-peptide:amino-acid 5-glutamyltransferase
L-Glutamate + L-3-Cyanoalanine <=> H2O + gamma-Glutamyl-beta-cyanoalanine
  (5-Glutamyl)-peptide:amino-acid 5-glutamyltransferase, rxn02791; EC 2.3.2.2; dG'0 3.9 +/- 0.7 kcal/mol (eQuilibrator); KEGG R03970
L-Glutamate + H+ + L-3-Cyanoalanine <=> H2O + CO2 + gamma-Glutamyl-3-aminopropiononitrile
  gamma-glutamyltranspeptidase family protein, rxn02792; EC 2.3.2.2; also called (5-Glutamyl)-peptide:amino-acid 5-glutamyltransferase
GSH + L-Amino acid <=> Cys-Gly + (5-L-Glutamyl)-L-amino acid
  glutathione:L-amino-acid 5-glutamyltransferase, rxn05952; EC 2.3.2.2; KEGG R01262
Taurine + (5-L-Glutamyl)-peptide <=> 5-Glutamyl-taurine + Peptide
  (5-L-glutamyl)-peptide:taurine 5-glutamyltransferase, rxn06025; EC 2.3.2.2; KEGG R01687
H2O + R-S-Glutathione <=> L-Glutamate + H+ + R-S-Alanylglycine
  gamma-glutamyltranspeptidase family protein, rxn06528; EC 2.3.2.2; also called (5-Glutamyl)-peptide:amino-acid 5-glutamyltransferase
Amino acid + (5-L-Glutamyl)-peptide <=> Peptide + 5-L-Glutamyl amino acid
  (5-L-glutamyl)-peptide:amino-acid 5-glutamyltransferase, rxn06608; EC 2.3.2.2; KEGG R04159
Se-Methylselenocysteine + (5-L-Glutamyl)-peptide <=> 5-L-Glutamyl-Se-methylselenocysteine + Peptide
  (5-L-glutamyl)-peptide:Se-Methylselenocysteine 5-glutamyltransferase, rxn06817; EC 2.3.2.2; KEGG R04935
Leukotriene C4 + Amino acid <=> LTD4 + 5-L-Glutamyl amino acid
  (5-Glutamyl)-peptide:amino-acid 5-glutamyltransferase, rxn11577; EC 2.3.2.2; KEGG R03867
H2O + R-S-Glutathione <=> L-Glutamate + R-S-Cysteinylglycine
  (5-Glutamyl)-peptide:amino-acid 5-glutamyltransferase, rxn11997; EC 2.3.2.2; KEGG R03916; Rhea 59468, 59469, 59470, 59471
L-Glutamate + 3-Aminopropiononitrile <=> H2O + gamma-Glutamyl-3-aminopropiononitrile
  gamma-Glutamyl-beta-aminopropiononitrile amidohydrolase, rxn14123; EC 2.3.2.2; dG'0 3.9 +/- 0.7 kcal/mol (eQuilibrator); KEGG R03971
5-L-GLUTAMYL-PEPTIDE + Amino-Acids-20 <=> 5-L-GLUTAMYL-L-AMINO-ACID + Peptides
  gamma-glutamyl transpeptidase (ambiguous), rxn19758; EC 2.3.2.2; MetaCyc GAMMA-GLUTAMYLTRANSFERASE-RXN; also called (5-L-glutamyl)-peptide:amino-acid 5-glutamyltransferase; GAMMA-GLUTAMYLTRANSFERASE (FRAGMENT); GGT; GGT (ambiguous); not balanced as written (MI:C:-2/H:-4/N:-1/O:-2/R:-1|CI:-1)
5-L-GLUTAMYL-PEPTIDE + Amino-Acids-20 <=> 5-L-GLUTAMYL-L-AMINO-ACID + Peptides
  gamma-glutamyl transpeptidase (ambiguous), rxn19759; EC 2.3.2.2; MetaCyc GAMMA-GLUTAMYLTRANSFERASE-RXN; also called (5-L-glutamyl)-peptide:amino-acid 5-glutamyltransferase; GAMMA-GLUTAMYLTRANSFERASE (FRAGMENT); GGT; GGT (ambiguous); not balanced as written (MI:C:-2/H:-4/N:-1/O:-2/R:-1|CI:-1); obsolete duplicate of rxn19758, rxn27870, rxn37682, rxn38109, rxn38110, rxn38111, rxn38112
H2O + GSH <=> L-Glutamate + Cys-Gly
  glutathione hydrolase, rxn23048; EC 2.3.2.2, 3.4.19.13; dG'0 -3.2 +/- 0.7 kcal/mol (eQuilibrator); KEGG R00494; MetaCyc RXN-12618; BiGG GGTAe2, GTHRDHpp; Rhea 28807, 28808, 28809, 28810; also called glutathione gamma-glutamylaminopeptidase; glutathione hydralase; obsolete duplicate of rxn00350, rxn28902, rxn29964, rxn31054, rxn33431
GSH + Amino-Acids-20 <=> Cys-Gly + 5-L-GLUTAMYL-L-AMINO-ACID
  RXN-6601.c, rxn24179; EC 2.3.2.2; MetaCyc RXN-6601
GSH + Amino-Acids-20 <=> Cys-Gly + 5-L-GLUTAMYL-L-AMINO-ACID
  RXN-6601.e, rxn24180; EC 2.3.2.2; MetaCyc RXN-6601; obsolete duplicate of rxn24179, rxn24181, rxn28326, rxn37783, rxn38405, rxn38406, rxn38407
GSH + Amino-Acids-20 <=> Cys-Gly + 5-L-GLUTAMYL-L-AMINO-ACID
  RXN-6601.p, rxn24181; EC 2.3.2.2; MetaCyc RXN-6601; obsolete duplicate of rxn24179, rxn24180, rxn28326, rxn37783, rxn38405, rxn38406, rxn38407
GSH + L-Hypoglycin <=> Cys-Gly + Hypoglycine B
  RXN-9157.c, rxn25402; EC 2.3.2.2; dG'0 0.3 +/- 0.3 kcal/mol (eQuilibrator); MetaCyc RXN-9157
Leukotriene C4 + Amino-Acids-20 <=> LTD4 + 5-L-GLUTAMYL-L-AMINO-ACID
  leukotriene-C4 gamma-glutamyl transferase, rxn26969; EC 2.3.2.2; MetaCyc RXN66-336
5-L-GLUTAMYL-PEPTIDE + Amino-Acids-20 <=> 5-L-GLUTAMYL-L-AMINO-ACID + Peptides
  GAMMA-GLUTAMYLTRANSFERASE (FRAGMENT), rxn27870; EC 2.3.2.2; MetaCyc GAMMA-GLUTAMYLTRANSFERASE-RXN; also called (5-L-glutamyl)-peptide:amino-acid 5-glutamyltransferase; GGT; GGT (ambiguous); Gamma-glutamyltranspeptidase; not balanced as written (MI:C:-2/H:-4/N:-1/O:-2/R:-1|CI:-1); obsolete duplicate of rxn19758, rxn19759, rxn37682, rxn38109, rxn38110, rxn38111, rxn38112
GSH + Amino-Acids-20 <=> Cys-Gly + 5-L-GLUTAMYL-L-AMINO-ACID
  RXN-6601.v, rxn28326; EC 2.3.2.2; MetaCyc RXN-6601; obsolete duplicate of rxn24179, rxn24180, rxn24181, rxn37783, rxn38405, rxn38406, rxn38407
GSH + L-Hypoglycin <=> Cys-Gly + Hypoglycine B
  RXN-9157.v, rxn28445; EC 2.3.2.2; dG'0 0.3 +/- 0.3 kcal/mol (eQuilibrator); MetaCyc RXN-9157; obsolete duplicate of rxn25402, rxn37798, rxn38472, rxn38473, rxn38474, rxn38475
Leukotriene C4 + Amino-Acids-20 <=> LTD4 + 5-L-GLUTAMYL-L-AMINO-ACID
  leukotriene-C4 gamma-glutamyl transferase, rxn28882; EC 2.3.2.2; MetaCyc RXN66-336; obsolete duplicate of rxn26969, rxn37823
H2O + GSH <=> L-Glutamate + Cys-Gly
  RXNQT-4143.v, rxn28902; EC 2.3.2.2, 3.4.19.13; dG'0 -3.2 +/- 0.7 kcal/mol (eQuilibrator); KEGG R00494; MetaCyc RXN-12618; BiGG GGTAe2, GTHRDHpp; Rhea 28807, 28808, 28809, 28810; also called glutathione gamma-glutamylaminopeptidase; glutathione hydralase; glutathione hydrolase; obsolete duplicate of rxn00350, rxn23048, rxn29964, rxn31054, rxn33431
H2O + GSH <=> L-Glutamate + Cys-Gly
  glutathione hydralase (periplasmic), rxn29964; EC 2.3.2.2, 3.4.19.13; dG'0 -3.2 +/- 0.7 kcal/mol (eQuilibrator); KEGG R00494; MetaCyc RXN-12618; BiGG GGTAe2, GTHRDHpp; Rhea 28807, 28808, 28809, 28810; also called glutathione gamma-glutamylaminopeptidase; glutathione hydralase; glutathione hydrolase; obsolete duplicate of rxn00350, rxn23048, rxn28902, rxn31054, rxn33431
H2O + GSH <=> L-Glutamate + Cys-Gly
  RXNQT-4143, rxn31054; EC 2.3.2.2, 3.4.19.13; dG'0 -3.2 +/- 0.7 kcal/mol (eQuilibrator); KEGG R00494; MetaCyc RXN-12618; BiGG GGTAe2, GTHRDHpp; Rhea 28807, 28808, 28809, 28810; also called glutathione gamma-glutamylaminopeptidase; glutathione hydralase; glutathione hydrolase; obsolete duplicate of rxn00350, rxn23048, rxn28902, rxn29964, rxn33431
H2O + Leukotriene C4 <=> LTD4 + DL-Glutamate
  gamma-glutamyltranspeptidase family protein, rxn31675; EC 2.3.2.2; dG'0 -1.1 +/- 0.5 kcal/mol (eQuilibrator)
H2O + GSH <=> L-Glutamate + Cys-Gly
  glutathione gamma-glutamylaminopeptidase, rxn33431; EC 2.3.2.2, 3.4.19.13; dG'0 -3.2 +/- 0.7 kcal/mol (eQuilibrator); KEGG R00494; MetaCyc RXN-12618; BiGG GGTAe2, GTHRDHpp; Rhea 28807, 28808, 28809, 28810; also called glutathione hydralase; glutathione hydrolase; obsolete duplicate of rxn00350, rxn23048, rxn28902, rxn29964, rxn31054
5-L-GLUTAMYL-PEPTIDE + Amino-Acids-20 <=> 5-L-GLUTAMYL-L-AMINO-ACID + Peptides
  GAMMA-GLUTAMYLTRANSFERASE (FRAGMENT), rxn37682; EC 2.3.2.2; MetaCyc GAMMA-GLUTAMYLTRANSFERASE-RXN; also called (5-L-glutamyl)-peptide:amino-acid 5-glutamyltransferase; GGT; GGT (ambiguous); Gamma-glutamyltranspeptidase; not balanced as written (MI:C:-2/H:-4/N:-1/O:-2/R:-1|CI:-1); obsolete duplicate of rxn19758, rxn19759, rxn27870, rxn38109, rxn38110, rxn38111, rxn38112
GSH + Amino-Acids-20 <=> Cys-Gly + 5-L-GLUTAMYL-L-AMINO-ACID
  RXN-6601.x, rxn37783; EC 2.3.2.2; MetaCyc RXN-6601; obsolete duplicate of rxn24179, rxn24180, rxn24181, rxn28326, rxn38405, rxn38406, rxn38407
GSH + L-Hypoglycin <=> Cys-Gly + Hypoglycine B
  RXN-9157.x, rxn37798; EC 2.3.2.2; dG'0 0.3 +/- 0.3 kcal/mol (eQuilibrator); MetaCyc RXN-9157; obsolete duplicate of rxn25402, rxn28445, rxn38472, rxn38473, rxn38474, rxn38475
Leukotriene C4 + Amino-Acids-20 <=> LTD4 + 5-L-GLUTAMYL-L-AMINO-ACID
  leukotriene-C4 gamma-glutamyl transferase, rxn37823; EC 2.3.2.2; MetaCyc RXN66-336; obsolete duplicate of rxn26969, rxn28882
5-L-GLUTAMYL-PEPTIDE + Amino-Acids-20 <=> 5-L-GLUTAMYL-L-AMINO-ACID + Peptides
  gamma-glutamyltranspeptidase, rxn38109; EC 2.3.2.2; MetaCyc GAMMA-GLUTAMYLTRANSFERASE-RXN; also called (5-L-glutamyl)-peptide:amino-acid 5-glutamyltransferase; GAMMA-GLUTAMYLTRANSFERASE (FRAGMENT); GGT; GGT (ambiguous); not balanced as written (MI:C:-2/H:-4/N:-1/O:-2/R:-1|CI:-1); obsolete duplicate of rxn19758, rxn19759, rxn27870, rxn37682, rxn38110, rxn38111, rxn38112
5-L-GLUTAMYL-PEPTIDE + Amino-Acids-20 <=> 5-L-GLUTAMYL-L-AMINO-ACID + Peptides
  gamma-glutamyltranspeptidase, rxn38110; EC 2.3.2.2; MetaCyc GAMMA-GLUTAMYLTRANSFERASE-RXN; also called (5-L-glutamyl)-peptide:amino-acid 5-glutamyltransferase; GAMMA-GLUTAMYLTRANSFERASE (FRAGMENT); GGT; GGT (ambiguous); not balanced as written (MI:C:-2/H:-4/N:-1/O:-2/R:-1|CI:-1); obsolete duplicate of rxn19758, rxn19759, rxn27870, rxn37682, rxn38109, rxn38111, rxn38112
5-L-GLUTAMYL-PEPTIDE + Amino-Acids-20 <=> 5-L-GLUTAMYL-L-AMINO-ACID + Peptides
  gamma-glutamyltranspeptidase, rxn38111; EC 2.3.2.2; MetaCyc GAMMA-GLUTAMYLTRANSFERASE-RXN; also called (5-L-glutamyl)-peptide:amino-acid 5-glutamyltransferase; GAMMA-GLUTAMYLTRANSFERASE (FRAGMENT); GGT; GGT (ambiguous); not balanced as written (MI:C:-2/H:-4/N:-1/O:-2/R:-1|CI:-1); obsolete duplicate of rxn19758, rxn19759, rxn27870, rxn37682, rxn38109, rxn38110, rxn38112
5-L-GLUTAMYL-PEPTIDE + Amino-Acids-20 <=> 5-L-GLUTAMYL-L-AMINO-ACID + Peptides
  gamma-glutamyltranspeptidase, rxn38112; EC 2.3.2.2; MetaCyc GAMMA-GLUTAMYLTRANSFERASE-RXN; also called (5-L-glutamyl)-peptide:amino-acid 5-glutamyltransferase; GAMMA-GLUTAMYLTRANSFERASE (FRAGMENT); GGT; GGT (ambiguous); not balanced as written (MI:C:-2/H:-4/N:-1/O:-2/R:-1|CI:-1); obsolete duplicate of rxn19758, rxn19759, rxn27870, rxn37682, rxn38109, rxn38110, rxn38111
Cys-Gly + 5-L-GLUTAMYL-L-AMINO-ACID <=> GSH + Amino-Acids-20
  RXN-6601.d, rxn38405; EC 2.3.2.2; MetaCyc RXN-6601; obsolete duplicate of rxn24179, rxn24180, rxn24181, rxn28326, rxn37783, rxn38406, rxn38407
Cys-Gly + 5-L-GLUTAMYL-L-AMINO-ACID <=> GSH + Amino-Acids-20
  RXN-6601.n, rxn38406; EC 2.3.2.2; MetaCyc RXN-6601; obsolete duplicate of rxn24179, rxn24180, rxn24181, rxn28326, rxn37783, rxn38405, rxn38407
Cys-Gly + 5-L-GLUTAMYL-L-AMINO-ACID <=> GSH + Amino-Acids-20
  RXN-6601.w, rxn38407; EC 2.3.2.2; MetaCyc RXN-6601; obsolete duplicate of rxn24179, rxn24180, rxn24181, rxn28326, rxn37783, rxn38405, rxn38406
GSH + L-Hypoglycin <=> Cys-Gly + Hypoglycine B
  RXN-9157.d, rxn38472; EC 2.3.2.2; dG'0 0.3 +/- 0.3 kcal/mol (eQuilibrator); MetaCyc RXN-9157; obsolete duplicate of rxn25402, rxn28445, rxn37798, rxn38473, rxn38474, rxn38475
GSH + L-Hypoglycin <=> Cys-Gly + Hypoglycine B
  RXN-9157.e, rxn38473; EC 2.3.2.2; dG'0 0.3 +/- 0.3 kcal/mol (eQuilibrator); MetaCyc RXN-9157; obsolete duplicate of rxn25402, rxn28445, rxn37798, rxn38472, rxn38474, rxn38475
GSH + L-Hypoglycin <=> Cys-Gly + Hypoglycine B
  RXN-9157.n, rxn38474; EC 2.3.2.2; dG'0 0.3 +/- 0.3 kcal/mol (eQuilibrator); MetaCyc RXN-9157; obsolete duplicate of rxn25402, rxn28445, rxn37798, rxn38472, rxn38473, rxn38475
GSH + L-Hypoglycin <=> Cys-Gly + Hypoglycine B
  RXN-9157.w, rxn38475; EC 2.3.2.2; dG'0 0.3 +/- 0.3 kcal/mol (eQuilibrator); MetaCyc RXN-9157; obsolete duplicate of rxn25402, rxn28445, rxn37798, rxn38472, rxn38473, rxn38474
L-Lysyl-tRNA + Phosphatidylglycerol <=> tRNA + 3-Phosphatidyl-1'-(3'-O-L-lysyl)glycerol
  L-lysyl-tRNA:phosphatidylglycerol 3-O-lysyltransferase, rxn06481; EC 2.3.2.3; KEGG R03771
H+ + Charged-LYS-tRNAs + L-1-PHOSPHATIDYL-GLYCEROL <=> 3-Phosphatidyl-1'-(3'-O-L-lysyl)glycerol + LYS-tRNAs
  L-lysyl-tRNA:phosphatidylglycerol 3-O-lysyltransferase, rxn20065; EC 2.3.2.3; MetaCyc LYSYLTRANSFERASE-RXN; also called lysyltransferase